Operon: ycaP
Organism: Escherichia coli K-12 MG1655
Source: RegulonDB 14.5
Location: 956762-957454, forward strand
Promoter sequences: the transcription start is the capital letter

Genes in order:
1. ycaP (b0906): DUF421 domain-containing protein YcaP

Transcription units:
- ycaP; activated by ppGpp. Weak evidence.
